# csn5

Organism: Schizosaccharomyces pombe
Source: Gene Ontology annotations (PomBase)

Targets (2):
- cul1 (SPAC17G6.12), cullin 1: target of deNEDDylase activity, mutant phenotype, PMID 11854407
- ned8 (SPBC12D12.08c), ubiquitin-like protein modifier for cullin Ned8: target of deNEDDylase activity, direct assay, during or as part of protein deneddylation, PMID 23496905

Regulator gene: SPAC1687.13c, COP9/signalosome complex protease subunit Csn5
